MNXR181575: alcohol dehydrogenase [NAD(P)+]

Reaction: NADH + neoabietadienal + H(+) = levopimaradienol + NAD(+)
Mass and charge balanced.
EC numbers: 1.1.1.71 (alcohol dehydrogenase [NAD(P)(+)])

The same reaction in each source database:
- ModelSEED rxn36249 (alcohol dehydrogenase [NAD(P)+]; ALCOHOL-DEHYDROGENASE-NADP+-RXN.c.metaexp.CPD-8705_CPD-8711_NAD_NADH; alcohol dehydrogenase [NAD(P)]; alcohol:NAD(P)+ oxidoreductase; aldehyde reductase (NADPH/NADH); retinal reductase): NAD + levopimaradienol = NADH + H+ + neoabietadienal
